Organism: Francisella tularensis subsp. tularensis (strain FSC 198)

Sub-pathway: L-tryptophan from chorismate
Step 5 of 5: Tryptophan synthase alpha chain, gene trpA (FTF1772c), UniProt Q14FN3, EC 4.2.1.20
  (1S,2R)-1-C-(indol-3-yl)glycerol 3-phosphate + L-serine = D-glyceraldehyde 3-phosphate + L-tryptophan + H2O [RHEA:10532]
  Function: The alpha subunit is responsible for the aldol cleavage of indoleglycerol phosphate to indole and glyceraldehyde 3-phosphate.
  Evidence for the pathway: by sequence model
Step 5 of 5: Tryptophan synthase beta chain, gene trpB (FTF1773c), UniProt Q14FN2, EC 4.2.1.20
  (1S,2R)-1-C-(indol-3-yl)glycerol 3-phosphate + L-serine = D-glyceraldehyde 3-phosphate + L-tryptophan + H2O [RHEA:10532]
  Cofactors: pyridoxal 5'-phosphate
  Function: The beta subunit is responsible for the synthesis of L-tryptophan from indole and L-serine.
  Evidence for the pathway: by sequence model

Pathway: L-tryptophan biosynthesis (amino-acid biosynthesis) in Francisella tularensis subsp. tularensis (strain FSC 198).
